Curated chemical-gene interactions, Comparative Toxicogenomics Database (part 12 of 41)
Organism: Mus musculus

- [Streptozocin co-treated with the compound] results in increased expression of DERL3 mRNA (PMID 33484791)
- PYCARD gene mutant form inhibits the reaction [the compound results in increased expression of DES mRNA] (PMID 24508291)
- DGAT1 protein results in increased susceptibility to the compound (PMID 21413799)
- [the compound co-treated with Streptozocin] results in increased expression of DGAT1 mRNA (PMID 33812996)
- [the compound co-treated with Tetrachlorodibenzodioxin] results in decreased expression of DGAT1 mRNA (PMID 27713108)
- lactucin affects the reaction [the compound affects the expression of DGAT1 mRNA] (PMID 32023857)
- NUS1 protein inhibits the reaction [[the compound co-treated with Streptozocin] results in increased expression of DGAT1 mRNA] (PMID 33812996)
- [Smoke co-treated with Methionine deficiency co-treated with Choline deficiency co-treated with the compound] results in increased expression of DGAT1 mRNA (PMID 31678261)
- 3,4,3',4'-tetrachlorobiphenyl inhibits the reaction [the compound results in increased expression of DGAT2 mRNA] (PMID 19467301)
- [the compound co-treated with Dietary Sucrose] results in increased expression of DGAT2 mRNA (PMID 28433925)
- [the compound co-treated with IFNA2 protein alternative form] affects the expression of DGAT2 mRNA (PMID 31299271)
- PPARGC1B protein inhibits the reaction [the compound results in increased expression of DGAT2 mRNA] (PMID 17932310)
- [Smoke co-treated with Methionine deficiency co-treated with Choline deficiency co-treated with the compound] results in increased expression of DGAT2 mRNA (PMID 31678261)
- [Tetrachlorodibenzodioxin co-treated with bisphenol A co-treated with 2,4,5,2',4',5'-hexachlorobiphenyl co-treated with Diethylhexyl Phthalate] inhibits the reaction [the compound results in increased expression of DGAT2 mRNA] (PMID 23756648)
- Tetrachlorodibenzodioxin inhibits the reaction [the compound results in increased expression of DGAT2 mRNA] (PMID 27713108)
- [the compound co-treated with Dietary Sucrose] results in decreased expression of DHCR7 mRNA (PMID 28433925)
- 3,4,3',4'-tetrachlorobiphenyl inhibits the reaction [the compound results in increased expression of DHFR mRNA] (PMID 19467301)
- 3,4,3',4'-tetrachlorobiphenyl inhibits the reaction [the compound results in increased expression of DHRS4 mRNA] (PMID 19467301)
- [Streptozocin co-treated with the compound] results in increased expression of DHRS9 mRNA (PMID 29127188)
- [the compound co-treated with Dietary Sucrose] results in increased expression of DHX9 protein (PMID 39910959)
- 2,4-Dichlorophenoxyacetic Acid inhibits the reaction [[Sucrose co-treated with the compound] results in increased expression of DICER1 mRNA] (PMID 37516258)
- [Sucrose co-treated with the compound] results in increased expression of DICER1 mRNA (PMID 37516258)
- [the compound co-treated with 2-chloro-N-(4-chlorobiphenyl-2-yl)nicotinamide co-treated with Captan co-treated with Chlorpyrifos co-treated with thiacloprid co-treated with Thiophanate co-treated with Ziram] results in increased expression of DIO1 mRNA (PMID 32745781)
- Quercetin inhibits the reaction [the compound results in decreased expression of DIO1 mRNA] (PMID 27260466)
- Resveratrol inhibits the reaction [the compound results in decreased expression of DIO1 mRNA] (PMID 27260466)
- Thioctic Acid inhibits the reaction [the compound results in decreased expression of DIO1 mRNA] (PMID 27260466)
- [2,4-Dinitrophenol co-treated with the compound] affects the expression of DIO2 mRNA (PMID 24872412)
- 4-(4-fluorophenyl)sulfonyl-5-methylthio-2-phenyloxazole analog inhibits the reaction [the compound results in decreased expression of DIO2 mRNA] (PMID 29650965)
- [Streptozocin co-treated with the compound co-treated with Diethylhexyl Phthalate] results in decreased expression of DIO3 mRNA (PMID 33484791)
- 3,4,3',4'-tetrachlorobiphenyl inhibits the reaction [the compound results in increased expression of DLX4 mRNA] (PMID 19467301)
- [Cadmium co-treated with the compound] results in decreased expression of DMC1 mRNA (PMID 36084736)
- [Streptozocin co-treated with the compound co-treated with Diethylhexyl Phthalate] results in increased expression of DNAH5 mRNA (PMID 33484791)
- 3,4,3',4'-tetrachlorobiphenyl inhibits the reaction [the compound results in increased expression of DNAJA2 mRNA] (PMID 19467301)
- 3,4,3',4'-tetrachlorobiphenyl inhibits the reaction [the compound results in increased expression of DNAJB6 mRNA] (PMID 19467301)
- Rimonabant inhibits the reaction [the compound results in increased expression of DNAJC10 mRNA] (PMID 19030233)
- 3,4,3',4'-tetrachlorobiphenyl inhibits the reaction [the compound results in increased expression of DNASE1 mRNA] (PMID 19467301)
- 4-(4-fluorophenyl)sulfonyl-5-methylthio-2-phenyloxazole analog inhibits the reaction [the compound results in increased expression of DNM1L mRNA] (PMID 29650965)
- carnosol inhibits the reaction [the compound results in increased expression of DNM1L protein] (PMID 34678374)
- [the compound co-treated with Streptozocin] results in increased expression of DNM1L mRNA (PMID 33812996)
- torularhodin inhibits the reaction [the compound results in decreased expression of DNM1L protein] (PMID 36234935)
- 2,4-Dichlorophenoxyacetic Acid inhibits the reaction [[Sucrose co-treated with the compound] results in increased expression of DNMT1 mRNA] (PMID 37516258)
- [Streptozocin co-treated with the compound] results in increased expression of DNMT1 mRNA (PMID 29127188)
- [Streptozocin co-treated with the compound] results in increased expression of DNMT1 protein (PMID 29127188)
- [Sucrose co-treated with the compound] results in increased expression of DNMT1 mRNA (PMID 37516258)
- [Streptozocin co-treated with the compound] results in increased expression of DNMT3A mRNA (PMID 29127188)
- [Streptozocin co-treated with the compound] results in increased expression of DNMT3A protein (PMID 29127188)
- [Streptozocin co-treated with the compound] results in increased expression of DNMT3B mRNA (PMID 29127188)
- [Streptozocin co-treated with the compound] results in increased expression of DNMT3B protein (PMID 29127188)
- 3,4,3',4'-tetrachlorobiphenyl inhibits the reaction [the compound results in increased expression of DOCK9 mRNA] (PMID 19467301)
- [the compound co-treated with Cholesterol, Dietary co-treated with Dietary Sucrose co-treated with Fructose co-treated with Ethanol] results in increased expression of DPP4 mRNA (PMID 37271273)
- [the compound co-treated with Cholesterol, Dietary co-treated with Dietary Sucrose co-treated with Fructose co-treated with Ethanol] results in increased expression of DPP4 protein (PMID 37271273)
- [the compound co-treated with Cholesterol, Dietary co-treated with Dietary Sucrose co-treated with Fructose] results in increased expression of DPP4 mRNA (PMID 37271273)
- Rimonabant inhibits the reaction [the compound results in increased expression of DPP4 mRNA] (PMID 19030233)
- DPPA3 protein affects the susceptibility to the compound (PMID 29459681)
- 3,4,3',4'-tetrachlorobiphenyl inhibits the reaction [the compound results in increased expression of DPYS mRNA] (PMID 19467301)
- Rimonabant inhibits the reaction [the compound results in increased expression of DR1 mRNA] (PMID 19030233)
- 2,4-Dichlorophenoxyacetic Acid inhibits the reaction [[Sucrose co-treated with the compound] results in increased expression of DROSHA mRNA] (PMID 37516258)
- [Sucrose co-treated with the compound] results in increased expression of DROSHA mRNA (PMID 37516258)
- 3,4,3',4'-tetrachlorobiphenyl inhibits the reaction [the compound results in increased expression of DSC2 mRNA] (PMID 19467301)
- [the compound co-treated with perfluoro-n-nonanoic acid] results in decreased expression of DSG1C mRNA (PMID 33483757)
- 3,4,3',4'-tetrachlorobiphenyl inhibits the reaction [the compound results in increased expression of DSG2 mRNA] (PMID 19467301)
- the compound affects the reaction [FFAR1 protein affects the expression of DUSP1 mRNA] (PMID 37217659)
- [DUSP8 protein affects the susceptibility to the compound] which affects the expression of DUSP2 mRNA (PMID 32780722)
- Dexamethasone affects the reaction [[DUSP8 protein affects the susceptibility to the compound] which affects the abundance of Corticosterone] (PMID 32780722)
- DUSP8 protein affects the susceptibility to the compound (PMID 32780722)
- [DUSP8 protein affects the susceptibility to the compound] which affects the abundance of Corticosterone (PMID 32780722)
- [DUSP8 protein affects the susceptibility to the compound] which affects the abundance of Glycogen (PMID 32780722)
- [DUSP8 protein affects the susceptibility to the compound] which affects the expression of and affects the phosphorylation of JUN protein (PMID 32780722)
- [DUSP8 protein affects the susceptibility to the compound] which affects the expression of DUSP8 mRNA (PMID 32780722, 32780722)
- [DUSP8 protein affects the susceptibility to the compound] which affects the expression of ESR1 mRNA (PMID 32780722)
- [DUSP8 protein affects the susceptibility to the compound] which affects the expression of FGFR3 mRNA (PMID 32780722)
- [DUSP8 protein affects the susceptibility to the compound] which affects the expression of HSP90AA1 mRNA (PMID 32780722)
- [DUSP8 protein affects the susceptibility to the compound] which affects the expression of HSPA1A mRNA (PMID 32780722)
- [DUSP8 protein affects the susceptibility to the compound] which affects the expression of IKBKB mRNA (PMID 32780722)
- [DUSP8 protein affects the susceptibility to the compound] which affects the expression of IL1B mRNA (PMID 32780722)
- [DUSP8 protein affects the susceptibility to the compound] which affects the expression of INS1 protein (PMID 32780722)
- [DUSP8 protein affects the susceptibility to the compound] which affects the expression of MAP2K3 mRNA (PMID 32780722)
- [DUSP8 protein affects the susceptibility to the compound] which affects the expression of MAPK11 mRNA (PMID 32780722)
- [DUSP8 protein affects the susceptibility to the compound] which affects the expression of MTOR mRNA (PMID 32780722)
- [DUSP8 protein affects the susceptibility to the compound] which affects the expression of NFKBIA mRNA (PMID 32780722)
- [DUSP8 protein affects the susceptibility to the compound] which affects the expression of NFKBID mRNA (PMID 32780722)
- [DUSP8 protein affects the susceptibility to the compound] which affects the expression of NR3C1 mRNA (PMID 32780722)
- [DUSP8 protein affects the susceptibility to the compound] which affects the expression of OXT mRNA (PMID 32780722)
- [DUSP8 protein affects the susceptibility to the compound] which affects the expression of PAK5 mRNA (PMID 32780722)
- [DUSP8 protein affects the susceptibility to the compound] which affects the expression of PLA2G12A mRNA (PMID 32780722)
- [DUSP8 protein affects the susceptibility to the compound] which affects the expression of PLCB3 mRNA (PMID 32780722)
- [DUSP8 protein affects the susceptibility to the compound] which affects the expression of PLCG2 mRNA (PMID 32780722)
- [DUSP8 protein affects the susceptibility to the compound] which affects the expression of PPP1CA mRNA (PMID 32780722)
- [DUSP8 protein affects the susceptibility to the compound] which affects the expression of PPP1CB mRNA (PMID 32780722)
- [DUSP8 protein affects the susceptibility to the compound] which affects the expression of PPP1R3C mRNA (PMID 32780722)
- [DUSP8 protein affects the susceptibility to the compound] which affects the expression of PPP2R3D mRNA (PMID 32780722)
- [DUSP8 protein affects the susceptibility to the compound] which affects the expression of PPP2R5E mRNA (PMID 32780722)
- [DUSP8 protein affects the susceptibility to the compound] which affects the expression of PRKCA mRNA (PMID 32780722)
- [DUSP8 protein affects the susceptibility to the compound] which affects the expression of PRKD3 mRNA (PMID 32780722)
- [DUSP8 protein affects the susceptibility to the compound] which affects the expression of RPS6KA2 mRNA (PMID 32780722)
- [DUSP8 protein affects the susceptibility to the compound] which affects the expression of STAR mRNA (PMID 32780722)
- [DUSP8 protein affects the susceptibility to the compound] which affects the expression of TLN1 mRNA (PMID 32780722)
- [DUSP8 protein affects the susceptibility to the compound] which affects the expression of TNKS mRNA (PMID 32780722)
- [DUSP8 protein affects the susceptibility to the compound] which affects the expression of TSC22D3 mRNA (PMID 32780722)
- [DUSP8 protein affects the susceptibility to the compound] which affects the expression of ZC3HAV1 mRNA (PMID 32780722)
- MAPK8 protein affects the reaction [[DUSP8 protein affects the susceptibility to the compound] which affects the expression of IKBKB mRNA] (PMID 32780722)
- MAPK8 protein affects the reaction [[DUSP8 protein affects the susceptibility to the compound] which affects the expression of IL1B mRNA] (PMID 32780722)
- MAPK8 protein affects the reaction [[DUSP8 protein affects the susceptibility to the compound] which affects the expression of INS1 protein] (PMID 32780722)
- MAPK8 protein affects the reaction [[DUSP8 protein affects the susceptibility to the compound] which affects the expression of NFKBIA mRNA] (PMID 32780722)
- Rimonabant inhibits the reaction [the compound results in increased expression of DYNC1I2 mRNA] (PMID 19030233)
- 3,4,3',4'-tetrachlorobiphenyl inhibits the reaction [the compound results in increased expression of ECH1 mRNA] (PMID 19467301)
- [the compound co-treated with Dietary Sucrose co-treated with 9,10-Dimethyl-1,2-benzanthracene] results in increased expression of ECHS1 protein (PMID 39910959)
- [the compound co-treated with Dietary Sucrose] results in increased expression of ECI1 mRNA (PMID 28433925)
- torularhodin inhibits the reaction [the compound results in decreased expression of ECI1 protein] (PMID 36234935)
- torularhodin inhibits the reaction [the compound results in decreased expression of ECI2 protein] (PMID 36234935)
- Diethylhexyl Phthalate inhibits the reaction [[Streptozocin co-treated with the compound] results in decreased expression of EDARADD mRNA] (PMID 33484791)
- [Streptozocin co-treated with the compound] results in decreased expression of EDARADD mRNA (PMID 33484791)
- Rimonabant inhibits the reaction [the compound results in increased expression of EDEM1 mRNA] (PMID 19030233)
- 3,4,3',4'-tetrachlorobiphenyl inhibits the reaction [the compound results in increased expression of EEIG1 mRNA] (PMID 19467301)
- [the compound co-treated with Choline deficiency] results in increased expression of EEIG1 mRNA (PMID 29246445)
- PANX1 gene mutant form inhibits the reaction [[the compound co-treated with Choline deficiency] results in increased expression of EEIG1 mRNA] (PMID 29246445)
- 3,4,3',4'-tetrachlorobiphenyl inhibits the reaction [the compound results in increased expression of EFHD2 mRNA] (PMID 19467301)
- [the compound co-treated with Dietary Sucrose] results in decreased expression of EFHD2 protein (PMID 39910959)
- [Streptozocin co-treated with the compound co-treated with Diethylhexyl Phthalate] results in decreased expression of EFNA3 mRNA (PMID 33484791)
- Rimonabant inhibits the reaction [the compound results in increased expression of EFNA5 mRNA] (PMID 19030233)
- [Trichloroethylene co-treated with the compound] results in increased expression of EGR1 mRNA (PMID 29669109)
- [the compound co-treated with perfluorooctane sulfonic acid] results in increased expression of EHHADH mRNA (PMID 32979393)
- [the compound co-treated with perfluorooctane sulfonic acid] results in increased expression of EHHADH protein (PMID 32979393)
- [the compound co-treated with Streptozocin] results in decreased expression of EHHADH mRNA (PMID 30129056)
- nuciferine inhibits the reaction [[the compound co-treated with Streptozocin] results in decreased expression of EHHADH mRNA] (PMID 30129056)
- [perfluorooctane sulfonic acid co-treated with the compound co-treated with Dietary Carbohydrates] results in increased expression of EHHADH mRNA (PMID 32991729)
- [perfluorooctane sulfonic acid co-treated with the compound co-treated with Dietary Carbohydrates] results in increased expression of EHHADH protein (PMID 32991729)
- [Plant Preparations co-treated with the compound] affects the expression of EHHADH mRNA (PMID 25861419)
- Melatonin inhibits the reaction [[Particulate Matter co-treated with the compound] results in decreased expression of EHMT2 protein] (PMID 37994397)
- [Particulate Matter co-treated with the compound] results in decreased expression of EHMT2 protein (PMID 37994397)
- 3,4,3',4'-tetrachlorobiphenyl inhibits the reaction [the compound results in increased expression of EIF1 mRNA] (PMID 19467301)
- 3,4,3',4'-tetrachlorobiphenyl inhibits the reaction [the compound results in increased expression of EIF1AY mRNA] (PMID 19467301)
- 1-(1-methanesulfonylpiperidin-4-yl)-3-(4-trifluoromethoxyphenyl)urea inhibits the reaction [the compound inhibits the reaction [EPHX2 gene mutant form results in decreased phosphorylation of EIF2AK3 protein]] (PMID 23576437)
- 1-(1-methanesulfonylpiperidin-4-yl)-3-(4-trifluoromethoxyphenyl)urea inhibits the reaction [the compound results in increased phosphorylation of EIF2AK3 protein] (PMID 23576437)
- [the compound co-treated with Streptozocin] results in increased expression of EIF2AK3 protein (PMID 33812996)
- the compound inhibits the reaction [EPHX2 gene mutant form results in decreased phosphorylation of EIF2AK3 protein] (PMID 23576437)
- Exenatide inhibits the reaction [the compound results in increased phosphorylation of EIF2AK3 protein] (PMID 30253173)
- ginsenoside Rg3 inhibits the reaction [[Streptozocin co-treated with the compound] results in increased phosphorylation of EIF2AK3 protein] (PMID 39579577)
- NUS1 protein inhibits the reaction [[the compound co-treated with Streptozocin] results in increased expression of EIF2AK3 protein] (PMID 33812996)
- [PTPN1 gene mutant form results in increased susceptibility to the compound] which results in increased activity of and results in increased phosphorylation of EIF2AK3 protein (PMID 22509299)
- [Streptozocin co-treated with the compound] results in increased phosphorylation of EIF2AK3 protein (PMID 39579577)
- 1-(1-methanesulfonylpiperidin-4-yl)-3-(4-trifluoromethoxyphenyl)urea inhibits the reaction [the compound results in increased phosphorylation of EIF2S1 protein] (PMID 23576437)
- 7,14-dihydroxydocosa-4,8,10,12,16,19-hexaenoic acid inhibits the reaction [the compound results in increased phosphorylation of EIF2S1 protein] (PMID 29414781)
- [the compound co-treated with Streptozocin] results in increased phosphorylation of EIF2S1 protein (PMID 33812996)
- the compound inhibits the reaction [EPHX2 gene mutant form results in decreased phosphorylation of EIF2S1 protein] (PMID 23576437)
- Exenatide inhibits the reaction [the compound results in increased phosphorylation of EIF2S1 protein] (PMID 30253173)
- NUS1 protein inhibits the reaction [[the compound co-treated with Streptozocin] results in increased phosphorylation of EIF2S1 protein] (PMID 33812996)
- [PTPN1 gene mutant form results in increased susceptibility to the compound] which results in increased phosphorylation of EIF2S1 protein (PMID 22509299)
- [the compound co-treated with Dietary Sucrose] results in increased expression of EIF4A3 protein (PMID 39910959)
- nuciferine inhibits the reaction [the compound results in increased phosphorylation of EIF4EBP1 protein] (PMID 35755273)
- Quercetin inhibits the reaction [the compound results in decreased expression of EIF4EBP1 mRNA] (PMID 24025686)
- 3,4,3',4'-tetrachlorobiphenyl inhibits the reaction [the compound results in increased expression of EIF4EBP2 mRNA] (PMID 19467301)
- Rimonabant inhibits the reaction [the compound results in increased expression of EIF4G2 mRNA] (PMID 19030233)
- Rimonabant inhibits the reaction [the compound results in increased expression of EIF5 mRNA] (PMID 19030233)
- 3,4,3',4'-tetrachlorobiphenyl inhibits the reaction [the compound results in increased expression of ELL2 mRNA] (PMID 19467301)
- Rimonabant inhibits the reaction [the compound results in increased expression of ELL2 mRNA] (PMID 19030233)
- [the compound co-treated with Dietary Sucrose] results in increased expression of ELOB protein (PMID 39910959)
- [the compound co-treated with Choline deficiency] results in decreased expression of ELOVL3 mRNA (PMID 29246445)
- [the compound co-treated with Dietary Sugars] results in decreased expression of ELOVL3 mRNA (PMID 28611668)
- INT 131 inhibits the reaction [[the compound co-treated with Dietary Sugars] results in decreased expression of ELOVL3 mRNA] (PMID 28611668)
- PANX1 gene mutant form promotes the reaction [[the compound co-treated with Choline deficiency] results in decreased expression of ELOVL3 mRNA] (PMID 29246445)
- [Rosiglitazone co-treated with the compound co-treated with Dietary Sugars] results in increased expression of ELOVL3 mRNA (PMID 28611668)
- Rosiglitazone inhibits the reaction [[the compound co-treated with Dietary Sugars] results in decreased expression of ELOVL3 mRNA] (PMID 28611668)
- 3-(4-(4-(3-methyl-1-phenyl-1H-pyrazol-5-yl)piperazin-1-yl)pyrrolidin-2-ylcarbonyl)thiazolidine affects the reaction [[the compound co-treated with Sodium Glutamate] affects the expression of ELOVL6 mRNA] (PMID 26670228)
- [the compound co-treated with Choline deficiency] results in increased expression of ELOVL6 mRNA (PMID 29246445)
- [the compound co-treated with Sodium Glutamate] affects the expression of ELOVL6 mRNA (PMID 26670228)
- [imidacloprid co-treated with the compound] results in increased expression of ELOVL6 mRNA (PMID 33487623)
- PANX1 gene mutant form inhibits the reaction [[the compound co-treated with Choline deficiency] results in increased expression of ELOVL6 mRNA] (PMID 29246445)
- [Streptozocin co-treated with the compound] results in increased expression of ELOVL7 mRNA (PMID 29127188)
- torularhodin inhibits the reaction [the compound results in decreased expression of EMC1 protein] (PMID 36234935)
- [the compound co-treated with Dietary Sucrose] results in decreased expression of EMILIN1 protein (PMID 39910959)
- SIRT6 protein affects the reaction [the compound results in increased expression of ENDOG protein] (PMID 35798905)
- 3,4,3',4'-tetrachlorobiphenyl inhibits the reaction [the compound results in increased expression of ENHO mRNA] (PMID 19467301)
- Diethylhexyl Phthalate inhibits the reaction [[Streptozocin co-treated with the compound] results in decreased expression of ENO2 mRNA] (PMID 33484791)
- [Streptozocin co-treated with the compound] results in decreased expression of ENO2 mRNA (PMID 33484791)
- 3,4,3',4'-tetrachlorobiphenyl inhibits the reaction [the compound results in increased expression of ENPP2 mRNA] (PMID 19467301)
- [the compound co-treated with Dietary Sucrose] results in decreased expression of ENSA protein (PMID 39910959)
- 3,4,3',4'-tetrachlorobiphenyl inhibits the reaction [the compound results in increased expression of ENTREP1 mRNA] (PMID 19467301)
- 3,4,3',4'-tetrachlorobiphenyl inhibits the reaction [the compound results in increased expression of EPB41 mRNA] (PMID 19467301)
- [the compound co-treated with perfluorooctane sulfonic acid] results in increased expression of EPHX1 mRNA (PMID 32979393)
- [the compound co-treated with perfluorooctane sulfonic acid] results in increased expression of EPHX1 protein (PMID 32979393)
- torularhodin inhibits the reaction [the compound results in decreased expression of EPHX1 protein] (PMID 36234935)
- torularhodin inhibits the reaction [the compound results in increased expression of EPHX1 protein] (PMID 36234935)
- 3,4,3',4'-tetrachlorobiphenyl inhibits the reaction [the compound results in increased expression of EPHX2 mRNA] (PMID 19467301)
- [the compound co-treated with Dietary Sucrose] results in increased expression of EPHX2 mRNA (PMID 28433925)
- EPHX2 gene mutant form inhibits the reaction [the compound results in decreased expression of PPP1R15A protein] (PMID 23576437)
- Rimonabant inhibits the reaction [the compound results in increased expression of EPS15 mRNA] (PMID 19030233)
- 3,4,3',4'-tetrachlorobiphenyl inhibits the reaction [the compound results in increased expression of ERC1 mRNA] (PMID 19467301)
- the compound inhibits the reaction [ERCC6 gene mutant form results in decreased abundance of 3-Hydroxybutyric Acid] (PMID 25440059)
- the compound inhibits the reaction [ERCC6 gene mutant form results in decreased expression of SIRT1 protein] (PMID 25440059)
- the compound inhibits the reaction [ERCC6 gene mutant form results in increased abundance of Poly Adenosine Diphosphate Ribose] (PMID 25440059)
- the compound inhibits the reaction [ERCC6 gene mutant form results in increased acetylation of RELA protein] (PMID 25440059)
- the compound inhibits the reaction [ERCC6 gene mutant form results in increased acetylation of TRP53 protein] (PMID 25440059)
- [Streptozocin co-treated with the compound co-treated with Diethylhexyl Phthalate] results in increased expression of ERMAP mRNA (PMID 33484791)
- [the compound co-treated with Choline deficiency] results in increased expression of ERMP1 mRNA (PMID 29246445)
- PANX1 gene mutant form inhibits the reaction [[the compound co-treated with Choline deficiency] results in increased expression of ERMP1 mRNA] (PMID 29246445)
- Rimonabant inhibits the reaction [the compound results in increased expression of ERMP1 mRNA] (PMID 19030233)
- 1-(1-methanesulfonylpiperidin-4-yl)-3-(4-trifluoromethoxyphenyl)urea inhibits the reaction [the compound results in increased phosphorylation of ERN1 protein] (PMID 23576437)
- 7,14-dihydroxydocosa-4,8,10,12,16,19-hexaenoic acid inhibits the reaction [the compound results in increased phosphorylation of ERN1 protein] (PMID 29414781)
- aucubin inhibits the reaction [[Streptozocin co-treated with the compound] results in increased phosphorylation of ERN1 protein] (PMID 35961541)
- Exenatide inhibits the reaction [the compound results in increased phosphorylation of ERN1 protein] (PMID 30253173)
- [Streptozocin co-treated with the compound] results in increased phosphorylation of ERN1 protein (PMID 35961541)
- Diethylhexyl Phthalate promotes the reaction [[Streptozocin co-treated with the compound] results in decreased expression of ERN2 protein] (PMID 33484791)
- [Streptozocin co-treated with the compound] results in decreased expression of ERN2 protein (PMID 33484791)
- [the compound co-treated with Dietary Sucrose] results in increased expression of ESD mRNA (PMID 28433925)
- [propiconazole affects the susceptibility to the compound] which affects the expression of ESM1 mRNA (PMID 39718591)
- 3,4,3',4'-tetrachlorobiphenyl inhibits the reaction [the compound results in increased expression of ESR1 mRNA] (PMID 19467301)
- [bisphenol A co-treated with Tetrachlorodibenzodioxin co-treated with 2,4,5,2',4',5'-hexachlorobiphenyl co-treated with Diethylhexyl Phthalate] affects the reaction [[the compound co-treated with Sucrose] affects the expression of ESR1 protein] (PMID 25909471)
- [the compound co-treated with Dietary Sucrose] results in decreased expression of ESR1 mRNA (PMID 32784060)
- [the compound co-treated with Sucrose] affects the expression of ESR1 protein (PMID 25909471)
- the compound promotes the reaction [bisphenol A results in increased expression of ESR1 mRNA] (PMID 23493373)
- [Dietary Sucrose co-treated with the compound co-treated with bisphenol A co-treated with Diethylhexyl Phthalate co-treated with Tetrachlorodibenzodioxin co-treated with 2,4,5,2',4',5'-hexachlorobiphenyl] affects the expression of ESR1 mRNA (PMID 30722647)
- [Dietary Sucrose co-treated with the compound] results in decreased expression of ESR1 mRNA (PMID 32784060)
- [Tetrachlorodibenzodioxin co-treated with 2,4,5,2',4',5'-hexachlorobiphenyl co-treated with Diethylhexyl Phthalate co-treated with bisphenol A co-treated with the compound co-treated with Dietary Sucrose] results in decreased expression of ESR1 mRNA (PMID 32784060)
- [Tetrachlorodibenzodioxin co-treated with bisphenol A co-treated with 2,4,5,2',4',5'-hexachlorobiphenyl co-treated with Diethylhexyl Phthalate co-treated with the compound] results in increased expression of ESR1 mRNA (PMID 23756648)
- [Tetrachlorodibenzodioxin co-treated with bisphenol A co-treated with 2,4,5,2',4',5'-hexachlorobiphenyl co-treated with Diethylhexyl Phthalate] inhibits the reaction [the compound results in increased expression of ESR1 mRNA] (PMID 23756648)
- [Tetrachlorodibenzodioxin co-treated with bisphenol A co-treated with 2,4,5,2',4',5'-hexachlorobiphenyl co-treated with Diethylhexyl Phthalate] inhibits the reaction [the compound results in increased expression of ESR1 protein] (PMID 23756648)
- [Dietary Sucrose co-treated with the compound] results in decreased expression of ESR2 mRNA (PMID 32784060)
- Diosgenin inhibits the reaction [the compound results in decreased expression of ESR2 protein] (PMID 26408789)
- [Genistein co-treated with the compound] results in increased expression of ESR2 mRNA (PMID 31747621)
- [Tetrachlorodibenzodioxin co-treated with 2,4,5,2',4',5'-hexachlorobiphenyl co-treated with Diethylhexyl Phthalate co-treated with bisphenol A co-treated with the compound co-treated with Dietary Sucrose] results in decreased expression of ESR2 mRNA (PMID 32784060)

Compound: Dietary Fats (MeSH D004041)
